Proteasomal Pup-dependent pathway in Nakamurella multipartita (strain ATCC 700099 / DSM 44233 / CIP 104796 / JCM 9543 / NBRC 105858 / Y-104) (Microsphaera multipartita)

Class: Protein degradation

Member: Proteasome-associated ATPase, gene arc (Namu_2975), UniProt C8XAR0
  Function: ATPase which is responsible for recognizing, binding, unfolding and translocation of pupylated proteins into the bacterial 20S proteasome core particle. May be essential for opening the gate of the 20S proteasome via an interaction with its C-terminus, thereby allowing substrate entry and access to the site of proteolysis. Thus, the C-termini of the proteasomal ATPase may function like a 'key in a lock' to induce gate opening and therefore regulate proteolysis.
  Evidence for the pathway: by sequence model
Member: Pup--protein ligase, gene pafA (Namu_2960), UniProt C8XAP5, EC 6.3.1.19
  ATP + [prokaryotic ubiquitin-like protein]-L-glutamate + [protein]-L-lysine = ADP + phosphate + N(6)-([prokaryotic ubiquitin-like protein]-gamma-L-glutamyl)-[protein]-L-lysine.
  Function: Catalyzes the covalent attachment of the prokaryotic ubiquitin-like protein modifier Pup to the proteasomal substrate proteins, thereby targeting them for proteasomal degradation. This tagging system is termed pupylation. The ligation reaction involves the side-chain carboxylate of the C-terminal glutamate of Pup and the side-chain amino group of a substrate lysine.
  Evidence for the pathway: by sequence model
Member: Proteasome subunit alpha, gene prcA (Namu_2968), UniProt C8XAQ3
  Regulation: The formation of the proteasomal ATPase ARC-20S proteasome complex, likely via the docking of the C-termini of ARC into the intersubunit pockets in the alpha-rings, may trigger opening of the gate for substrate entry. Interconversion between the open-gate and close-gate conformations leads to a dynamic regulation of the 20S proteasome proteolysis activity.
  Location: Cytoplasm
  Function: Component of the proteasome core, a large protease complex with broad specificity involved in protein degradation.
  Evidence for the pathway: by sequence model
Member: Proteasome subunit beta, gene prcB (Namu_2969), UniProt C8XAQ4, EC 3.4.25.1
  Cleavage of peptide bonds with very broad specificity.
  Regulation: The formation of the proteasomal ATPase ARC-20S proteasome complex, likely via the docking of the C-termini of ARC into the intersubunit pockets in the alpha-rings, may trigger opening of the gate for substrate entry. Interconversion between the open-gate and close-gate conformations leads to a dynamic regulation of the 20S proteasome proteolysis activity.
  Location: Cytoplasm
  Function: Component of the proteasome core, a large protease complex with broad specificity involved in protein degradation.
  Evidence for the pathway: by sequence model
